Coumafos (INN)
KEGG drug D07750
Also called: Coumaphos; Meldane (TN)

Properties
Formula: C14H16ClO5PS
Exact mass: 362.0145
Mol weight: 362.77

Efficacy
Anthelmintic (veterinary), Antiparasitic (veterinary), Acetylcholinesterase inhibitor

Targets
acetylcholinesterase (AChE)

Pathways of the targets
Cholinergic synapse (ko04725)

Comment
Organophosphorous compound, Phosphorothioate
Same as: C11025

Cross-references
CAS: 56-72-4
PubChem: 51092042
PDB-CCD: WZ0[PDBj]
LigandBox: D07750
NIKKAJI: J4.573J
